Nuclear speckles;Nucleoplasm
Organism: Homo sapiens
Source: HPA subcellular, additional location

Members (7):
- ADGRD1, AQP7, AQP7B, DGKB, HRCT1, MOCS2, PRR36